2,2'-dihydroxychalcone
Mus musculus, Comparative Toxicogenomics Database, MeSH C552398

2,2'-dihydroxychalcone results in increased expression of protein:
- Hmox1 (PMID 23942037)

Interactions in context:
- Acetylcysteine inhibits the reaction [2,2'-dihydroxychalcone results in increased expression of HMOX1 protein] (PMID 23942037)
- 2,2'-dihydroxychalcone inhibits the reaction [IFNG protein results in increased abundance of Nitrites] (PMID 23942037)

Effects on cell and tissue processes:
- 2,2'-dihydroxychalcone promotes the reaction [Hemin results in increased heme catabolic process], in Microglia, Cell Line (PMID 23942037)
- 2,2'-dihydroxychalcone promotes the reaction [[Hemin results in increased heme catabolic process] which results in increased abundance of Bilirubin], in Microglia, Cell Line (PMID 23942037)
- 2,2'-dihydroxychalcone results in increased positive regulation of cell death, in Microglia, Cell Line (PMID 23942037)
- 2,2'-dihydroxychalcone inhibits the reaction [Lipopolysaccharides results in increased positive regulation of nitric oxide biosynthetic process], in Microglia, Cell Line (PMID 23942037)
